hypusine biosynthesis

Organism: Homo sapiens
Source: HumanCyc (gene list; steps from MetaCyc)

Identifier: PWY-5905
Pathway class: Modification of Amino Acid Within Proteins
Expected taxonomic range: Eukaryota
References: PMID 10542236, 11278418, 15951486, 17476569

Summary (from the reference record of this pathway):
The eukaryotic translation initiation factor 5A (eIF-5A), which is present in all eukaryotic cells, must be activated by post translational modification before it can participate in the initiation of protein synthesis. The modification involves the addition of a butylamine residue (derived from spermidine) to a highly conserved lysine in the eIF-5A protein [PMID 11278418]. This results in the formation of an unusual amino acid called hypusine. The biosynthesis of hypusine occurs exclusively within the eIF-5A precursor, and is catalyzed by two enzymatic steps, deoxyhypusine synthase (DHS) and deoxyhypusine hydroxylase (DOHH) [PMID 10542236].

The biosynthesis of hypusine is found in all eukaryotes and the DHS and DOHH enzymes are highly conserved, indicating that the fundamental cellular function of elF5A is maintained from plants to mammals. DHS enzymes have been isolated and characterized from several animals and plants. The second enzyme (DOHH) has been charaterized from mammals, and homologs were identified in the Arabidopsis and Oryza genomes.

In tomato there is an increase in the abundance of DHS mRNA as well as elf5A mRNA in senescing flowers and fruits and in environmentally stressed leaves, suggesting that this enzyme plays a role in programmed cell death [PMID 11278418]. The antisense suppression of deoxyhypusine synthase in tomato dealys fruit softening and alters growth and development [PMID 15951486].

The strict substrate specificity for hypusine modification provides possible drug targeting of these enzymes, particularly in aberrant cell proliferation [PMID 17476569].

Reactions in order:
1. spermidine + NAD+ => (E)-(4-aminobutylidene)(3-aminopropyl)amine + NADH + H+ (RXN-13414)
   enzyme: deoxyhypusine synthase, encoded by DHPS
2. (E)-(4-aminobutylidene)(3-aminopropyl)amine + a [deoxyhypusine synthase]-L-lysine => a [deoxyhypusine synthase]-N-(4-aminobutylidene)-lysine + propane-1,3-diamine (RXN-13415)
   enzyme: deoxyhypusine synthase, encoded by DHPS
3. a [deoxyhypusine synthase]-N-(4-aminobutylidene)-lysine + an [eIF5A-precursor]-lysine => an [eIF5A-precursor]-N-(4-aminobutylidene)-lysine + a [deoxyhypusine synthase]-L-lysine + H+ (RXN-13416)
   enzyme: deoxyhypusine synthase, encoded by DHPS
4. an [eIF5A-precursor]-N-(4-aminobutylidene)-lysine + NADH + H+ => an [eIF5A-precursor]-deoxyhypusine + NAD+ (RXN-13417)
   enzyme: deoxyhypusine synthase, encoded by DHPS
5. an [eIF5A-precursor]-deoxyhypusine + dioxygen + a reduced two electron carrier => an [eIF5A]-hypusine + H2O + an oxidized electron carrier (EC 1.14.99.29; DEOXYHYPUSINE-MONOOXYGENASE-RXN)
   enzyme: deoxyhypusine hydroxylase, encoded by DOHH

Genes (2): DHPS, DOHH
